AAK1 (AP2 associated kinase 1)
Signalling relations curated in SPIKE. Organism: Homo sapiens.

- Interacts with: HCLS1 (IP) [PMID 16713569]